MNXR183538: 20-hydroxyecdysone-26-hydroxylase

Reaction: Reduced flavin (MNXM728242) + 20-hydroxyecdysone (MNXM733386) + O2 (MNXM735438) = Flavin (MNXM729101) + 20,26-dihydroxyecdysone (MNXM741792) + H2O (WATER)
Not balanced or not checked.
Compounds:
- Reduced flavin (MNXM728242; seedM:cpd21035), C12H11N4O2*, charge 0, SMILES [*]N1C2=CC(C)=C(C)C=C2NC2C(=O)NC(=O)N=C21
- 20-hydroxyecdysone (MNXM733386; metacycM:CPD-276), C27H44O7, charge 0, SMILES CC(C)(O)CC[C@@H](O)C(C)(O)[C@H]1CC[C@@]2(O)C3=CC(=O)[C@@H]4C[C@@H](O)[C@@H](O)C[C@]4(C)[C@H]3CC[C@]12C
- O2 (MNXM735438; chebi:15379), O2, charge 0, SMILES O=O
- Flavin (MNXM729101; seedM:cpd11630), C12H9N4O2*, charge 0, SMILES [*]N1C2=CC(C)=C(C)C=C2N=C2C(=O)NC(=O)N=C21
- 20,26-dihydroxyecdysone (MNXM741792; metacycM:CPD-15601), C27H44O8, charge 0, SMILES CC(O)(CO)CC[C@@H](O)C(C)(O)[C@H]1CC[C@@]2(O)C3=CC(=O)[C@@H]4C[C@@H](O)[C@@H](O)C[C@]4(C)[C@H]3CC[C@]12C
- H2O (WATER; mnx:WATER), H2O, charge 0, SMILES [H]O[H]

The same reaction in each source database:
- ModelSEED rxn40547 (20-hydroxyecdysone-26-hydroxylase): O2 + 20-Hydroxyecdysone + Reduced flavin = H2O + H+ + Flavin + 20,26-dihydroxyecdysone
